# PEX14
Type: protein
Organism: Homo sapiens
Identifier: O75381
Protein name: Peroxisomal membrane protein PEX14

Targets:
- PEX14 up-regulates the activity of PEX13 by binding. PMID 15798189
- PEX14 up-regulates the activity of PEX5 by binding. PMID 15798189
- PEX14 up-regulates the activity of PEX7 by binding. PMID 15798189